A lipid-related gene of Mus musculus (LIPID MAPS Proteome Database).

EC Number: 3.1.4.11
Catalytic Activity: 1-phosphatidyl-1D-myo-inositol 4,5- bisphosphate + H(2)O = 1D-myo-inositol 1,4,5-trisphosphate + diacylglycerol.
Cofactor: Name=Ca(2+); Xref=ChEBI:CHEBI:29108; Evidence={ECO:0000250};
Function: The production of the second messenger molecules diacylglycerol (DAG) and inositol 1,4,5-trisphosphate (IP3) is mediated by activated phosphatidylinositol-specific phospholipase C enzymes.
Similarity: Contains 1 C2 domain. {ECO:0000255 PROSITE- ProRule:PRU00041}.
Similarity: Contains 1 PI-PLC X-box domain. {ECO:0000255 PROSITE- ProRule:PRU00270}.
Similarity: Contains 1 PI-PLC Y-box domain. {ECO:0000255 PROSITE- ProRule:PRU00271}.
Subcellular Location: Nucleus {ECO:0000269 PubMed:9714794}.
Subunit: Interacts with SHANK2 and LPAR2. {ECO:0000250}.
Tissue Specificity: Highly expressed in kidney, skeletal muscle, liver, lung, heart and brain.
KEGG pathways: cGMP-PKG signaling pathway; Inflammatory mediator regulation of TRP channels; Oxytocin signaling pathway; Platelet activation
GO function: calcium ion binding (IEA); phosphatidylinositol phospholipase C activity (IEA); signal transducer activity (IEA)
GO process: intracellular signal transduction (IEA); lipid catabolic process (IEA); regulation of systemic arterial blood pressure (ISO); synaptic transmission (IEA)
GO component: nucleus (IEA); protein complex (ISO)
Domains: 1-phosphatidylinositol 4,5-bisphosphate phosphodiesterase beta-3; C2 domain; EF-hand domain pair; PLC-beta, C-terminal; PLC-like phosphodiesterase, TIM beta/alpha-barrel domain; Phosphatidylinositol-4, 5-bisphosphate phosphodiesterase beta; Phosphatidylinositol-4, 5-bisphosphate phosphodiesterase beta, conserved site; Phosphoinositide phospholipase C family; Phospholipase C, phosphatidylinositol-specific , X domain; Phospholipase C, phosphatidylinositol-specific, Y domain; Phospholipase C, phosphoinositol-specific, EF-hand-like

Name of this entry: Plcb3, phospholipase C, beta 3 (Mus musculus).